Pathway: L-valine biosynthesis
Organism: Acinetobacter baumannii (strain ACICU)

Class: Amino-acid biosynthesis

Sub-pathway: L-valine from pyruvate
Step 2 of 4: Ketol-acid reductoisomerase (NADP(+)), gene ilvC (ACICU_00553), UniProt B2HTC8, EC 1.1.1.86
  (2R)-2,3-dihydroxy-3-methylbutanoate + NADP(+) = (2S)-2-acetolactate + NADPH + H(+) [RHEA:22068]
  (2R,3R)-2,3-dihydroxy-3-methylpentanoate + NADP(+) = (S)-2-ethyl-2-hydroxy-3-oxobutanoate + NADPH + H(+) [RHEA:13493]
  Cofactors: Mg(2+)
  Function: Involved in the biosynthesis of branched-chain amino acids (BCAA). Catalyzes an alkyl-migration followed by a ketol-acid reduction of (S)-2-acetolactate (S2AL) to yield (R)-2,3-dihydroxy-isovalerate. In the isomerase reaction, S2AL is rearranged via a Mg-dependent methyl migration to produce 3-hydroxy-3-methyl-2-ketobutyrate (HMKB). In the reductase reaction, this 2-ketoacid undergoes a metal-dependent reduction by NADPH to yield (R)-2,3-dihydroxy-isovalerate.
  Evidence for the pathway: by sequence model
Step 3 of 4: Dihydroxy-acid dehydratase, gene ilvD (ACICU_03654), UniProt B2I2H6, EC 4.2.1.9
  (2R)-2,3-dihydroxy-3-methylbutanoate => 3-methyl-2-oxobutanoate + H2O [RHEA:24809]
  (2R,3R)-2,3-dihydroxy-3-methylpentanoate => (S)-3-methyl-2-oxopentanoate + H2O [RHEA:27694]
  Cofactors: [2Fe-2S] cluster, Mg(2+)
  Evidence for the pathway: by sequence model
